Organism: Escherichia coli
Category: Metabolite Pathway / Metabolic

## Summary
Escherichia coli can utilize the monosaccharide D-ribose as the sole source of carbon and energy for the cell. A high-affinity ABC transport system transports D-ribose into the cell as unphosphorylated beta-D-ribopyranose. Ribose pyranase converts between the furanose and pyranose forms of beta-D-ribose. D-ribofuranose converts between the alpha and beta anomers quickly and spontaneously. Ribokinase converts D-ribose to the pentose phosphate pathway intermediate, D-ribose 5-phosphate, which can enter the central metabolism pathways to meet the cells needs.

## Steps
1. β-D-Ribopyranose [Periplasmic Space] + Adenosine triphosphate [Cytosol] + Water [Cytosol] => β-D-Ribopyranose [Cytosol] + Adenosine diphosphate [Cytosol] + Phosphate [Cytosol] + Hydrogen Ion [Cytosol]; catalysed by ribose ABC transporter (rbsC, rbsB, rbsA) in Inner Membrane; EC 3.6.3.17
2. β-D-Ribopyranose <=> β-D-ribofuranose; catalysed by ribose pyranase (rbsD); EC 5.4.99.62
3. β-D-ribofuranose <=> D-Ribose; spontaneous
4. D-Ribose + Adenosine triphosphate => Adenosine diphosphate + Hydrogen Ion + D-Ribose 5-phosphate; catalysed by ribokinase (rbsK); EC 2.7.1.15

## Linked pathways
Lysine Biosynthesis (SMP0000794) via D-Ribose 5-phosphate

## Proteins
Ribose import ATP-binding protein RbsA (rbsA, P04983); Ribokinase (rbsK, P0A9J6); D-ribose-binding periplasmic protein (rbsB, P02925); D-ribose pyranase (rbsD, P04982); Ribose transport system permease protein rbsC (rbsC, P0AGI1)

## Metabolites
Adenosine diphosphate; Adenosine triphosphate; D-Ribose; D-Ribose 5-phosphate; Hydrogen Ion; Phosphate; Water; β-D-Ribopyranose; β-D-ribofuranose

## References
PMID 1583688, PMID 11150394, PMID 3011793, PMID 7686882, PMID 9278503, PMID 3011794, PMID 3086314, PMID 6313683

Pathway: Ribose Degradation (SMP0002114, PW002102)